trpc4b (ZFIN:ZDB-GENE-120329-1)
Organism: Danio rerio
Type: Gene Ontology causal activity model

Annotated activities:
- trpc4b acts causally upstream of or within monoatomic cation transport [direct assay: PMID 29717981]
- trpc4b has monoatomic cation channel activity [direct assay: PMID 29717981]
Other statements:
- trpc4b (located in plasma membrane) [direct assay: PMID 29717981]